Proline
Salmo salar, Comparative Toxicogenomics Database, MeSH D011392

Effects on cell and tissue processes:
- [Dichlorodiphenyl Dichloroethylene affects regulation of cellular amino acid metabolic process] which results in increased abundance of Proline, in Hepatocytes, Cells, Cultured (PMID 29148584)
